NARL-MONOMER (cpd29417) in ModelSEED biochemistry

MetaCyc NARL-MONOMER

Formed in:
- H2O + PHOSPHO-NARL <=> Phosphate + H+ + NARL-MONOMER (rxn46079)
Consumed in:
- NARL-MONOMER + PHOSPHO-NARQ <=> NARQ-MONOMER + PHOSPHO-NARL (rxn28026)
- NARL-MONOMER + PHOSPHO-NARX <=> NARX-MONOMER + PHOSPHO-NARL (rxn28027)